Pathway figure: The canonical Wnt/Beta-catenin signaling pathway
Paper: Crosstalk between tumor cells and microenvironment via Wnt pathway in colorectal cancer dissemination. Dan Huang, et al. World J Gastroenterol. 2008 Mar 28;14(12):1823-1827. PMC2700405, F1
Possible Homo sapiens genes, matched automatically to the figure's text: LRP5, LRP6, AXIN1, GSK3B, APC, CTNNB1

Caption: Schematic illustration of the canonical Wnt/β-catenin signaling pathway. A: In the absence of Wnt ligands, destruction complex phosphylates β-catenin for ubiquitination and proteolytic degradation; B: In the presence of Wnt ligands, formation of destruction complex is not accomplished, resulting in nuclear translocation of β-catenin.
